Automatic matches of the figure's words to Homo sapiens gene names (unchecked): MTOR, FAS, TG

Caption: Key signaling pathway deregulation seen in NAFLD (see text for details)
Paper: Investigating the Role of Non-Coding RNA in Non-Alcoholic Fatty Liver Disease. Samar A. Zailaie, et al. Noncoding RNA. 2024 Feb;10(1). PMC10891858, F1
Pathway figure: Investigating the Role of Non-Coding RNA in Non-Alcoholic Fatty Liver Disease
